Ortholog: 23S rRNA (adenine-N6)-dimethyltransferase
KEGG ortholog K00561
Symbol: ermC, ermA
EC: 2.1.1.184

Reactions catalysed
* 2 S-Adenosyl-L-methionine + Adenine in rRNA <=> 2 S-Adenosyl-L-homocysteine + N6-Dimethyladenine in rRNA (R10716)

Functional classification
* KEGG Orthology (KO) > Brite Hierarchies > Protein families: genetic information processing > Ribosome biogenesis
* KEGG Orthology (KO) > Brite Hierarchies > Protein families: signaling and cellular processes > Antimicrobial resistance genes
* Enzymes > 2. Transferases > 2.1  Transferring one-carbon groups > 2.1.1  Methyltransferases > 2.1.1.184  23S rRNA (adenine2085-N6)-dimethyltransferase
* Ribosome biogenesis > Prokaryotic type > rRNA modification factors > 23S rRNA modification factors
* Antimicrobial resistance genes > Gene variants > Macrolide resistance genes > 23S rRNA methyltransferases
* Antimicrobial resistance: KEGG signatures [br01600.html] > Signature KOs for antimicrobial resistance

Genes in model organisms
* Mycobacterium tuberculosis H37Rv: erm(37)

Cross-references
* COG: COG0030
* GO: 0008988

References
* Zhong P et al. Substrate requirements for ErmC' methyltransferase activity. J Bacteriol 177:4327-32 (1995) PMID:7543473
* Champney WS et al. A 50S ribosomal subunit precursor particle is a substrate for the ErmC methyltransferase in Staphylococcus aureus cells. Curr Microbiol 46:453-60 (2003) PMID:12732954
